# Ketotifen H1-Antihistamine Action (SMP0059868, PW060812)

Organism: Homo sapiens
Category: Metabolite Pathway / Drug Action

## Summary
Ketotifen is a first-generation piperidine H1-antihistamine. H1-antihistamines interfere with the agonist action of histamine at the H1 receptor and are administered to attenuate inflammatory process in order to treat conditions such as allergic rhinitis, allergic conjunctivitis, and urticaria. Reducing the activity of the NF-κB immune response transcription factor through the phospholipase C and the phosphatidylinositol (PIP2) signalling pathways also decreases antigen presentation and the expression of pro-inflammatory cytokines, cell adhesion molecules, and chemotactic factors. Furthermore, lowering calcium ion concentration leads to increased mast cell stability which reduces further histamine release. First-generation antihistamines readily cross the blood-brain barrier and cause sedation and other adverse central nervous system (CNS) effects (e.g. nervousness and insomnia). Second-generation antihistamines are more selective for H1-receptors of the peripheral nervous system (PNS) and do not cross the blood-brain barrier. Consequently, these newer drugs elicit fewer adverse drug reactions.

## Reactions
1. Transport: Calcium [Endoplasmic Reticulum] => Calcium [Cytoplasm]; transporter: Inositol 1,4,5-trisphosphate receptor type 1 (ITPR1)
2. Histamine H1 receptor (Homo sapiens)_Gαq (Homo sapiens)_Guanosine diphosphate_Gβγ (Homo sapiens) (HRH1, GNAQ, GNB1, GNG2) => Histamine_Histamine H1 receptor (Homo sapiens) (HRH1) + Guanosine triphosphate_Gαq (Homo sapiens) (GNAQ) + Gβγ (GNB1, GNG2); in Cell Membrane
3. Water + phosphatidylinositol 4,5-bisphosphate => 1,2-diacyl-sn-glycerol + Inositol 1,4,5-trisphosphate; enzyme: 1-phosphatidylinositol 4,5-bisphosphate phosphodiesterase beta-1 (PLCB1); in Cell Membrane

## Regulation
[Guanosine triphosphate:Gαq] activates (+) Phospholipase C, beta 1
Histamine activates (+) [Histamine H1 receptor:Gαq:Guanosine diphosphate:Gβγ]
1,2-Diacyl-sn-glycerol activates (+) protein kinase C beta
Inositol 1,4,5-trisphosphate activates (+) Inositol 1,4,5-trisphosphate receptor type 1 (ITPR1)
protein kinase C beta activates (+) Nuclear factor NF-kappa-B p105 subunit (NFKB1)
Calcium activates (+) protein kinase C beta
Ketotifen inhibits (-) [Histamine:Histamine H1 receptor]

## Linked pathways
Mast Cells Release Histamine via Histamine

## Proteins
Gβ (GNB1, P62873); Protein kinase C beta type (PRKCB, P05771); Inositol 1,4,5-trisphosphate receptor type 1 (ITPR1, Q14643); Guanine nucleotide-binding protein G(q) subunit alpha (GNAQ, P50148); 1-phosphatidylinositol 4,5-bisphosphate phosphodiesterase beta-1 (PLCB1, Q9NQ66); Gγ (GNG2, P59768); Nuclear factor NF-kappa-B p105 subunit (NFKB1, P19838); Histamine H1 receptor (HRH1, P35367)

## Metabolites
1,2-diacyl-sn-glycerol; Calcium; Guanosine diphosphate; Guanosine triphosphate; Histamine; Inositol 1,4,5-trisphosphate; Ketotifen; Water; phosphatidylinositol 4,5-bisphosphate

## References
PMID 22035879, PMID 7913608, PMID 2174351, PMID 11118617, PMID 10760467, PMID 9628581, PMID 27108799, PMID 3095147, PMID 16710414, PMID 10833460, PMID 17974005